Organism: Homo sapiens
Source: TRRUST v2
Content: regulatory links found by sentence-based text mining and checked by hand

Activated targets (2):
- FOXP3 (forkhead box P3): PMID 16517728
- MDM2 (MDM2 proto-oncogene): PMID 22787160

Repressed targets (1):
- CD3G (CD3 gamma subunit of T-cell receptor complex): PMID 15879122, 16219537

Targets, direction not stated (4):
- EGR3 (early growth response 3): PMID 9819402
- ENPP2 (ectonucleotide pyrophosphatase/phosphodiesterase 2): PMID 22986745
- IFNG (interferon gamma): PMID 12836278
- TERT (telomerase reverse transcriptase): PMID 19843528

Transcription factor: NFATC2 (nuclear factor of activated T cells 2)
